# Aase Smith syndrome 2
Organism: Homo sapiens
Source: DisGeNet, disease

Members (19):
- GATA1, RPL11, RPL15, RPL18, RPL26, RPL27, RPL35, RPL35A, RPL5, RPS10, RPS17, RPS19, RPS24, RPS26, RPS27, RPS28, RPS29, RPS7, TSR2